One subsystem of OptFlux repository model iCyp752, a genome-scale metabolic model of an organism that the file does not name: 19 reactions and 23 genes.
The model file names no subsystems; reactions are grouped by the subsystem or pathway that their identifiers have in BiGG, VMH, KEGG or MetaCyc, so a group may be only a fragment of its pathway.

1. L-Alanine:tRNA(Ala) ligase (AMP-forming), EC 6.1.1.7
   L-Alanine + ATP + tRNA(Ala) => PPi + AMP + L-Alanyl-tRNA  (cytosol)
   Genes: PCC8801_1423

2. L-Asparagine:tRNA(Asn) ligase (AMP-forming), EC 6.1.1.22
   ATP + L-Asparagine + tRNA(Asn) => PPi + AMP + Asn-tRNA(Asn)  (cytosol)
   Genes: PCC8801_3170

3. Asp-tRNA(Asn):L-glutamine amido-ligase (ADP-forming), EC 6.3.5.6
   L-Glutamate + H+ + ADP + Phosphate + Asn-tRNA(Asn) <=> H2O + ATP + L-Glutamine + Asp-tRNA(Asn)  (cytosol)
   Genes: PCC8801_1161 and PCC8801_2152 and PCC8801_3501

4. L-Aspartate:tRNA(Asp) ligase (AMP-forming), EC 6.1.1.12
   L-Aspartate + ATP + tRNA(Asp) => PPi + AMP + L-Aspartyl-tRNA(Asp)  (cytosol)
   Genes: PCC8801_1822

5. L-Arginine:tRNA(Arg) ligase (AMP-forming), EC 6.1.1.19
   ATP + L-Arginine + tRNA(Arg) => PPi + AMP + L-Arginyl-tRNA  (cytosol)
   Genes: PCC8801_0525

6. L-Proline:tRNA(Pro) ligase (AMP-forming), EC 6.1.1.15
   ATP + L-Proline + tRNA(Pro) => PPi + AMP + L-Prolyl-tRNA(Pro)  (cytosol)
   Genes: PCC8801_3553

7. L-Cysteine:tRNA(Cys) ligase (AMP-forming), EC 6.1.1.16
   ATP + L-Cysteine + tRNA(Cys) => PPi + AMP + L-Cysteinyl-tRNA(Cys)  (cytosol)
   Genes: PCC8801_0458

8. L-Methionine:tRNAMet ligase (AMP-forming), EC 6.1.1.10
   ATP + L-Methionine + tRNA(Met) => PPi + AMP + L-Methionyl-tRNA  (cytosol)
   Genes: PCC8801_3992

9. L-Glutamate:tRNA(Gln) ligase (AMP-forming), EC 6.1.1.17
   L-Glutamate + ATP + tRNA(Gln) => PPi + AMP + Glu-tRNA(Gln)  (cytosol)
   Genes: PCC8801_2309

10. Glycine:tRNA(Gly) ligase (AMP-forming), EC 6.1.1.14
   ATP + Glycine + tRNA(Gly) => PPi + AMP + Glycyl-tRNA(Gly)  (cytosol)
   Genes: PCC8801_3426 and PCC8801_2337

11. L-Serine:tRNA(Ser) ligase (AMP-forming), EC 6.1.1.11
   ATP + L-Serine + tRNA(Ser) => PPi + AMP + L-Seryl-tRNA(Ser)  (cytosol)
   Genes: PCC8801_3186

12. L-Threonine:tRNA(Thr) ligase (AMP-forming), EC 6.1.1.3
   ATP + L-Threonine + tRNA(Thr) => PPi + AMP + L-Threonyl-tRNA(Thr)  (cytosol)
   Genes: PCC8801_0731

13. L-Histidine:tRNA(His) ligase (AMP-forming), EC 6.1.1.21
   H+ + ATP + L-Histidine + tRNA(His) => PPi + AMP + L-Histidyl-tRNA(His)  (cytosol)
   Genes: PCC8801_1184

14. L-Tyrosine:tRNA(Tyr) ligase (AMP-forming), EC 6.1.1.1
   ATP + L-Tyrosine + tRNA(Tyr) => PPi + AMP + L-Tyrosyl-tRNA(Tyr)  (cytosol)
   Genes: PCC8801_2901

15. L-Phenylalanine:tRNA(Ala) ligase (AMP-forming), EC 6.1.1.20
   H+ + ATP + L-Phenylalanine + tRNA(Phe) => PPi + AMP + L-Phenylalanyl-tRNA(Phe)  (cytosol)
   Genes: PCC8801_3637 and PCC8801_2833

16. L-Tryptophan -tRNA(Trp) ligase (AMP-forming), EC 6.1.1.2
   ATP + L-Tryptophan + tRNA(Trp) => PPi + AMP + L-Tryptophanyl-tRNA(Trp)  (cytosol)
   Genes: PCC8801_2051

17. L-Isoleucine:tRNA(Ile) ligase (AMP-forming), EC 6.1.1.5
   ATP + L-Isoleucine + tRNA(Ile) => PPi + AMP + L-Isoleucyl-tRNA(Ile)  (cytosol)
   Genes: PCC8801_2707

18. L-Leucine:tRNA(Leu) ligase (AMP-forming), EC 6.1.1.4
   ATP + L-Leucine + tRNA(Leu) => PPi + AMP + L-Leucyl-tRNA  (cytosol)
   Genes: PCC8801_3236

19. L-Valine:tRNAVal ligase (AMP-forming), EC 6.1.1.9
   ATP + L-Valine + tRNA(Val) => PPi + AMP + L-Valyl-tRNA(Val)  (cytosol)
   Genes: PCC8801_0678

Subsystem: Aminoacyl-tRNA biosynthesis